Integration of Drosophila and Human Genetics to understand Notch signaling related diseases
Integration of Drosophila and Human Genetics to understand Notch signaling related diseases. Jose L. Salazar, et al. Adv Exp Med Biol. 2018;1066:141-185. PMC6233323, Figure 1:

Canonical Notch signaling takes place between two juxtaposed cells (left: signal sending cell, right: signal receiving cell). Different steps of signal activation and functions of molecules depicted here are described in detail in the main text. Note that some players depicted here only regulate Notch signaling in specific contexts. Abbreviations for proteins shown are based on FlyBase gene symbol nomenclature (also see ).

Automatic matches of the figure's words to Homo sapiens gene names (unchecked): EOGT, MIB1, CDK8, NUMB
